Reaction: 2-oxoglutarate + (R)-(2,4-dichlorophenoxy)propanoate + O2 = CO2 + pyruvate + succinate + 2,4-dichlorophenol
Mass and charge balanced.

The same reaction in each source database:
- KEGG: (R)-(2,4-Dichlorophenoxy)propanoate + 2-Oxoglutarate + Oxygen <=> 2,4-Dichlorophenol + Pyruvate + Succinate + CO2
- MetaCyc: (R)-dichlorprop + 2-oxoglutarate + dioxygen => 2,4-dichlorophenol + pyruvate + succinate + CO2
- Rhea: (R)-(2,4-dichlorophenoxy)propanoate + 2-oxoglutarate + O2 = 2,4-dichlorophenol + pyruvate + succinate + CO2
- ModelSEED: O2 + 2-Oxoglutarate + (R)-(2,4-Dichlorophenoxy)propanoate = CO2 + Pyruvate + Succinate + 2,4-Dichlorophenol

Names: (R)-2-(4-chloro-2-dichlorophenoxy)propanoate,2-oxoglutarate:oxygen oxidoreductase (pyruvate-forming); (R)-dichlorprop dioxygenase (2-oxoglutarate)
EC numbers: 1.14.11.44 ((R)-dichlorprop dioxygenase (2-oxoglutarate))
Source identifiers: KEGG R10542, MetaCyc RXN-14823, Rhea 37823, ModelSEED rxn40313
MetaNetX MNXR113873
